Caption: A schematic diagram of Apicomplexa illustrating the differences in the metabolic capabilities of T. gondii and P. falciparum. The metabolic capabilities present in T. gondii and absent in P. falciparum are shown in red, and the capabilities present in P. falciparum and absent in T. gondii are in blue. The pathways present in both are not shown. Although P. falciparum can synthesize thiamine de novo, it also salvages it from host. The pathways are shown in the organelles where they are predicted to occur in the Apicomplexa. If part of a pathway is predicted to occur in an organelle and another part in the cytosol, it is shown in midway between the organelle and cytosol. The complete comparison of metabolic capabilities of these species and other species in LAMP is available at http://www.llamp.net/?q=Apicomplexan%20comparison. 53 × 38 mm (300 × 300 DPI).
Paper: Library of Apicomplexan Metabolic Pathways: a manually curated database for metabolic pathways of apicomplexan parasites. Achchuthan Shanmugasundram, et al. Nucleic Acids Res. 2013 Jan;41(Database issue):D706-D713. PMC3531055, F2
Pathway figure: Schematic diagram of Apicomplexa illustrating the differences in the metabolic capabilities of T
